Organism: Drosophila melanogaster

Components:
- cos (Kinesin-like protein costa, UniProt O16844)
- ci (Transcriptional activator cubitus interruptus, UniProt P19538)
- fu (Serine/threonine-protein kinase fused, UniProt P23647)

Evidence: biological system reconstruction evidence based on inference from background scientific knowledge used in manual assertion (ECO:0005547)
References: PMID 10825151, PMID 9244297, PMID 15104233

Complex: Hedgehog signalling complex
Complex Portal accession: CPX-2700

Transcriptional repressor complex involved in hedgehog signaling pathway. In the absence of hh (Q02936), the complex promotes the proteolytic processing of the Ci transcription factor to a truncated repressor protein (PRO_0000406217). hh activation of the pathway blocks the processing of ci, allowing the accumulation of the full-length activator protein (PRO_0000046917). The complex associates with microtubules in the absence of Hh stimulation.

Gene Ontology: Hedgehog signaling complex (GO:0035301); negative regulation of transcription by RNA polymerase II (GO:0000122); smoothened signaling pathway (GO:0007224)